MNXR169874: reaction in the MetaNetX namespace

Reaction: reduced [NADPH--hemoprotein reductase] + prostaglandin E2 + O2 = oxidized [NADPH--hemoprotein reductase] + 20-hydroxy prostaglandin E2 + H2O
Not balanced or not checked.
Compounds:
- reduced [NADPH--hemoprotein reductase] (MNXM1090405; rheaG:11964)
- prostaglandin E2 (MNXM661; chebi:606564), C20H31O5, charge -1, SMILES CCCCC[C@H](O)/C=C/[C@H]1[C@H](O)CC(=O)[C@@H]1C/C=C\CCCC(=O)[O-]
- O2 (MNXM735438; chebi:15379), O2, charge 0, SMILES O=O
- oxidized [NADPH--hemoprotein reductase] (MNXM1090406; rheaG:11965)
- 20-hydroxy prostaglandin E2 (MNXM35494; chebi:136653), C20H31O6, charge -1, SMILES O=C([O-])CCC/C=C\C[C@H]1C(=O)C[C@@H](O)[C@@H]1/C=C/[C@@H](O)CCCCCO
- H2O (WATER; mnx:WATER), H2O, charge 0, SMILES [H]O[H]

The same reaction in each source database:
- Rhea 52488: prostaglandin E2 + reduced [NADPH--hemoprotein reductase] + O2 = 20-hydroxy prostaglandin E2 + oxidized [NADPH--hemoprotein reductase] + H2O + H(+)
